EC 1.1.1.116, D-arabinose 1-dehydrogenase (SABIO-RK enzyme)
Other names: D-arabinose:NAD+ 1-oxidoreductase; NAD+-pentose-dehydrogenase; arabinose(fucose)dehydrogenase
Class: Oxidoreductases > Acting on the CH-OH group of donors > With NAD(+) or NADP(+) as acceptor

Reactions measured:
- NAD+ + D-Arabinose <-> NADH + H+ + D-Arabinono-1,4-lactone
- NAD+ + L-Fucose <-> Unknown + NADH + H+
- NAD+ + L-Xylose <-> Unknown + NADH + H+
- NAD+ + L-Galactose <-> Unknown + NADH + H+
- NAD+ + D-Lyxose <-> Unknown + NADH + H+
- NAD+ + L-Gulose <-> Unknown + NADH + H+